# Glycerol kinase (gene GK, UniProt P32189, HMDBP00836, locus Xp21.3); also called ATP:glycerol 3-phosphotransferase, GK, Glycerokinase

Organism: Homo sapiens
Type: enzyme
EC: 2.7.1.30
Location: Cytoplasm; Peripheral membrane protein; Cytoplasmic side; Mitochondrion outer membrane
General function: Involved in phosphotransferase activity, alcohol group as acceptor
Specific function: Key enzyme in the regulation of glycerol uptake and metabolism.
Domains: FGGY_C (PF02782), FGGY_N (PF00370)

## Reactions
reaction R00847 (experimental data)

## Associated metabolites
Glycerol; Norepinephrine; Glycerol 3-phosphate; Adenosine triphosphate; ADP

## Pathways
D-glyceric acidura (SMP00529); Familial lipoprotein lipase deficiency (SMP00530); glycerol degradation via glycerol kinase pathway; Glycerol Kinase Deficiency (SMP00187); Glycerolipid Metabolism (SMP00039); Glycerolipid metabolism (map00561); PPAR signaling pathway (map03320)

## Gene Ontology
Biological process: triglyceride biosynthetic process; carbohydrate metabolic process; glycerol metabolic process; glycerol catabolic process; glycerol-3-phosphate metabolic process; glycerol-3-phosphate biosynthetic process
Cellular component: cytosol; mitochondrial outer membrane
Function: catalytic activity; transferase activity; transferase activity, transferring phosphorus-containing groups; kinase activity; phosphotransferase activity, alcohol group as acceptor; glycerol kinase activity
Molecular function: ATP binding; glycerol kinase activity
Process: metabolic process; primary metabolic process; carbohydrate metabolic process; small molecule metabolic process; alcohol metabolic process; polyol metabolic process; alditol metabolic process; glycerol metabolic process; glycerol-3-phosphate metabolic process

## References
PMID 14702039, PMID 15489334, PMID 7987308, PMID 8401584, PMID 10851254, PMID 8499912, PMID 8499898, PMID 8651297, PMID 9719371, PMID 10736265